ST13: pathway-derived functional interactions
Reactome functional interaction network. Organism: Homo sapiens.

- ST13 inhibits (-) [inhibition] BAG1, BAG2, BAG3, BAG4, BAG5, HSPA1B, HSPH1.
- ST13 is functionally linked, without direction, to [same complex, shared input] STAT1, STAT2.